EC 3.4.13.22: D-Ala-D-Ala dipeptidase (BRENDA) (part 2 of 2)
Reaction: D-Ala-D-Ala + H2O = 2 D-Ala

Protein in Enterococcus gallinarum BM4174: bifunctional enzyme with activities of EC 3.4.17.8 and 3.4.13.22 [Podmore 2002]
Substrates and products in Enterococcus gallinarum BM4174: D-Ala-D-Ala + H2O -> D-Ala + D-Ala [Podmore 2002]; D-Ala-D-Ser + H2O -> D-Ala + D-Ser [Podmore 2002]

Protein in Enterococcus faecium BM4147: studied in [Wu 1995a]
Substrates and products in Enterococcus faecium BM4147: D-Ala-D-Ala + H2O -> D-Ala + D-Ala [Wu 1995a]

Protein in Streptomyces coelicolor ATCC BAA-471: studied in [Van Der Aart 2016]

Protein in Mycobacteroides abscessus DSM 44196: MAB_1843 (B1MNM5) [Lee 2016]

References:
[Wu 1995a] Wu, Z.; Walsh, C.T. Phosphinate analogs of D-, D-dipeptides: slow-binding inhibition and proteolysis protection of VanX, a D-, D-dipeptidase required for vancomycin resistance in Enterococcus faecium (1995), Proc. Natl. Acad. Sci. USA, 92, 11603-11607.
[Podmore 2002] Podmore, A.H.B.; Reynolds, P.E. Purification and characterization of VanXYc, a D,D-dipeptidase/D,D-carboxypeptidase in vancomycin-resisitant Enterococcus gallinarium BM4174 (2002), Eur. J. Biochem., 269, 2740-2746.
[Van Der Aart 2016] Van Der Aart, L.; Lemmens, N.; Van Wamel, W.; Van Wezel, G. Substrate inhibition of VanA by D-alanine reduces vancomycin resistance in a VanX-dependent manner (2016), Antimicrob. Agents Chemother., 60, 4930-4939 .
[Lee 2016] Lee, S.J.; Jang, J.H.; Yoon, G.Y.; Kang, D.R.; Park, H.J.; Shin, S.J.; Han, H.D.; Kang, T.H.; Park, W.S.; Yoon, Y.K.; Soh, B.Y.; Jung, I.D.; Park, Y.M. Mycobacterium abscessus D-alanyl-D-alanine dipeptidase induces the maturation of dendritic cells and promotes Th1-biased immunity (2016), BMB Rep., 49, 554-559 .